Reaction: a lyso-ornithine lipid (MNXM12147) + a soluble [acyl-carrier protein] (MNXM740695) = a (3R)-3-hydroxyacyl-[acyl-carrier protein] (MNXM738487) + L-ornithine (MNXM741175)
Not balanced or not checked.
Compounds:
- a lyso-ornithine lipid (MNXM12147; metacycM:LYSO-ORNITHINE-LIPIDS), C9H17N2O4*, charge 0, SMILES [*]C[C@@H](O)CC(=O)N[C@@H](CCC[NH3+])C(=O)[O-]
- a soluble [acyl-carrier protein] (MNXM740695; metacycM:ACP), C14H25N3O8PS*2, charge -1, SMILES [*]N[C@@H](COP(=O)([O-])OCC(C)(C)[C@@H](O)C(=O)NCCC(=O)NCCS)C([*])=O
- a (3R)-3-hydroxyacyl-[acyl-carrier protein] (MNXM738487; metacycM:OH-ACYL-ACP), C18H30N3O10PS*3, charge -1, SMILES [*]C[C@@H](O)CC(=O)SCCNC(=O)CCNC(=O)[C@H](O)C(C)(C)COP(=O)([O-])OC[C@H](N[*])C([*])=O
- L-ornithine (MNXM741175; chebi:46911), C5H13N2O2, charge 1, SMILES [NH3+]CCC[C@H]([NH3+])C(=O)[O-]

The same reaction in each source database:
- MetaCyc: L-ornithine + a (3R)-3-hydroxyacyl-[acyl-carrier protein] => a lyso-ornithine lipid + a soluble [acyl-carrier protein] + H+

Names: L-ornithine N(alpha)-acyltransferase
EC numbers: 2.3.2.30 (L-ornithine N(alpha)-acyltransferase)
Source identifiers: MetaCyc RXN-12431
MetaNetX MNXR117551
